Automatic matches of the figure's words to Homo sapiens gene names (unchecked): TP53, NEFM, MDM2

Caption: Diagrams of two p53 signaling pathways with feedback loops added to the original pathway. (a) The NPF model contains an extra positive feedback loop: p53 promotes PFM (positive feedback mediator) production, which in turn promotes p53 production. Adapted from ref. . (b) The 2NF model contains an extra negative feedback loop: p53 promotes NFM (negative feedback mediator) production, which in turn inhibits p53 production. Adapted from ref. . (c) The detailed diagram of the NPF model includes one extra part (PFM) and three extra processes: p53-upregulated PFM production, PFM degradation, and PFM-upregulated p53 production. (d) The detailed diagram of the 2NF model is similar to that of the NPF model except that NFM inhibits rather than promotes p53 production
Paper: Using Computational Modeling and Experimental Synthetic Perturbations to Probe Biological Circuits. Joshua R. Porter, et al. Methods Mol Biol. 2015;1244:259-276. PMC6311997, Fig. 3
Pathway figure: Diagrams of two p53 signaling pathways with feedback loops added to the original pathway
